Regulon: AcrR regulon
Species: Chloroflexus aggregans DSM 9485
Database: RegPrecise 3
Biological process: Multidrug efflux; Multidrug resistance
Regulator family: TetR
Regulator locus tag: Cagg_0421, Cagg_2437
Regulog: AcrR - Chloroflexia
Regulator type: Transcription factor
Regulation mode: repressor
Size: 6 genes in 2 operons
Method: comparative genomics reconstruction; positions are relative to the first gene's start codon

Regulated operons:
Operon acrR-acrA-salX-salY
  Site: ATTACTTACCGGTCGGTAAGAATT at -44 (score 6.9)
  acrR (Cagg_2437): Predicted transcriptional regulator of multidrug efflux transporter, TetR family
  acrA (Cagg_2438): Probable multidrug efflux system from RND family, membrane fusion protein
  salX (Cagg_2439): ABC transporter related protein SalX
  salY (Cagg_2440): Putative cell division protein SalY
Operon Cagg_0420-acrR
  Site: GTTACCGACCGGTCGGTCGGTTTT at -51 (score 6.1)
  Cagg_0420: Multidrug transporter, MFS superfamily
  acrR (Cagg_0421): Predicted transcriptional regulator of multidrug efflux transporter, TetR family
